# G protein complex (NME2, GNB1, GNGT1)

Organism: Bos taurus
Source: CORUM
Purification: affinity chromatography technologies; coimmunoprecipitation
Reference: PMID 12486123

NDPK B (=NME2) contributes toG protein activation by increasingthe high energetic phosphate transferonto GDP via intermediately phosphorylatedHis-266 in Gbeta1 subunits.

Subunits (3):
- GNB1 (G protein subunit beta 1): Guanine nucleotide-binding protein G
- GNGT1 (G protein subunit gamma transducin 1): Guanine nucleotide-binding protein G
- NME2 (NME/NM23 nucleoside diphosphate kinase 2): Nucleoside diphosphate kinase B

Functions: G-protein coupled receptor signaling pathway
